Maintaining the regulatory T cell program during inflammation: a delicate balance
Neuroinflammation: extinguishing a blaze of T cells. Nail Benallegue, et al. Immunol Rev. ;311(1):151-176. PMC9489683, F5

Maintaining the suppressive phenotype of effector regulatory T cells (eTregs) is an active process which involves epigenetic, transcriptomic, and post-translational regulation of FoxP3. Demethylation of the enhancer CNS2 within the FoxP3 locus is an absolute prerequisite to initiate a stable eTreg program. External signaling catalyzes methylcytosine demethylation of CNS2, presumably via activation of the methylcytosine dioxygenase Tet2, Tet3, and Mecp2, to enable recruitment of phosphorylated STAT5 and associated-transcription factors which initiate FoxP3 transcription upon binding to the FoxP3 promoter. The required chromatin accessibility of the FoxP3 promoter is modulated by histone acetylation and trimethylation via Mecp2 and Ezh2, respectively. Conversely, inflammatory mediators promote activation of the methyltransferase Dnmt3a and Dnmt1 to inhibit CNS2 accessibility to transcription factors. STAT3 and STAT6 can directly compete with STAT5 for binding to the CNS2 locus and thus impede FoxP3 transcription. DNAM-1 competes with TIGIT for CD155 binding, resulting in the activation of the PI3K/AKT/mTORC pathway, which represses FoxP3 transcription. Similarly, IL-1β- mediated expression of Id2 blocks the transcription of FoxP3. At the protein level, pro-inflammatory cytokines can promote FoxP3 ubiquitylation and subsequent proteasomal degradation and activate a DBC1/caspase-8-mediated downregulation of the FoxP3 protein.Blimp-1: B lymphocyte-induced maturation protein-1; CNS2: conserved non-coding sequence 2; DBC1: deleted in bladder cancer protein 1; DNAM1: DNAX accessory molecule-1 (CD226); Dnmt: DNA cytosine-5-methyltransferase; Ezh2: enhancer of zeste homolog 2; ICOS: inducible T-cell costimulatory; Id2: inhibitor of DNA binding 2; Mecp2: methyl CpG binding protein 2; NFIL3: nuclear factor interleukin 3 regulated; PI3K/AKT/mTORC1: phosphoinositide 3 kinase/ protein kinase B/ mammalian target of rapamycin complex 1; Stub1: STIP1 homology and U-Box containing protein 1; Tet: Tet methylcytosine dioxygenase; TIGIT: T cell immunoreceptor with Ig and ITIM domain; TNF-α: tumor necrosis factor alpha; TNFR2: tumor necrosis factor receptor 2; USP: ubiquitin carboxyl-terminal hydrolase.

Automatic matches of the figure's words to Homo sapiens gene names (unchecked): IL33, ICOS, MECP2, EZH2, FOXP3, TET2, TET3, DNMT1, DNMT3A, USP44, USP7, NFIL3, ID2, TIGIT, STUB1, IL1B
